IL18: pathway-derived functional interactions
Reactome functional interaction network. Organism: Homo sapiens.

IL18 acts on [activation, same reaction] STAT4.
IL18 acts on [activation] MAPK8, MAPK9.
IL18 acts on and is acted on by [activation] NFKB1, RELA.
IL18 acts on and is inhibited (-) by [activation, inhibition, same complex, shared input] IL18BP.
IL18 is acted on by [activation, catalysis] CASP1.
IL18 is acted on by [activation] GSDMD, NFKB2.
IL18 is functionally linked, without direction, to [activation, inhibition, same complex, shared input] IL18R1.
IL18 is functionally linked, without direction, to [same complex, shared input] IL18RAP.
IL18 is functionally linked, without direction, to [same reaction] HLX, IL12A, IL12B, IL12RB1, IL12RB2, IL2, IL23A, IL23R, JAK2, TYK2.
IL18 is inhibited by (-) [inhibition] IL37.